Organism: Escherichia coli str. K-12 substr. MG1655
Source: Abasy Atlas

Repressed targets (3):
- cspE (b0623), transcription antiterminator and regulator of RNA stability: strong evidence
- dinJ (b0226), DinJ antitoxin of YafQ-DinJ toxin-antitoxin system and DNA-binding transcriptional repressor: strong evidence
- yafQ (b0225), toxin of the YafQ-DinJ toxin-antitoxin system: strong evidence

Regulon: DinJ-YafQ regulon
